MBD3L2: innate immunity interactions
Curated in InnateDB. Organism: Homo sapiens.

CHD3 physically interacts with MBD3L2 (physical interaction). gst pull down, kidney cell line, PMID 15701600
HDAC1 physically interacts with MBD3L2 (physical interaction). gst pull down, kidney cell line, PMID 15701600; pull down, PMID 15701600
HDAC2 physically interacts with MBD3L2 (physical interaction). gst pull down, kidney cell line, PMID 15701600; pull down, PMID 15701600
MBD2 physically interacts with MBD3L2 (physical interaction). gst pull down, kidney cell line, PMID 15701600; pull down, PMID 15701600; two hybrid, PMID 15701600
MBD3 physically interacts with MBD3L2 (physical interaction). two hybrid, PMID 15701600; gst pull down, kidney cell line, PMID 15701600; pull down, PMID 15701600
MTA1 physically interacts with MBD3L2 (physical interaction). gst pull down, kidney cell line, PMID 15701600; pull down, PMID 15701600
RBBP4 physically interacts with MBD3L2 (physical interaction). gst pull down, kidney cell line, PMID 15701600; pull down, PMID 15701600
RBBP7 physically interacts with MBD3L2 (physical interaction). gst pull down, kidney cell line, PMID 15701600; pull down, PMID 15701600